# Flossonol
KEGG compound C09928

## Properties
Formula: C13H16O3
Exact mass: 220.1099
Mol weight: 220.26

## Cross-references
CAS: 112936-00-2
PubChem: 12114
ChEBI: 5096
KNApSAcK: C00002990
NIKKAJI: J2.379.935I
